D-galacturonate degradation II (MetaCyc pathway; reactions matched in BKMS-react)

1. beta-D-galacturonate + NAD+ = D-galactaro-1,5-lactone + NADH + H+
   enzyme: uronate dehydrogenase (EC 1.1.1.203)
   note: natural substrates
   ids: MetaCyc URONATE-DEHYDROGENASE-RXN; BRENDA BR29251
2. D-galactaro-1,5-lactone = D-galactaro-1,4-lactone
   enzyme: D-galactarolactone isomerase (EC 5.4.1.4)
   note: natural substrates
   ids: MetaCyc RXN-15901; BRENDA BR51428
3. D-galactaro-1,4-lactone = 5-dehydro-4-deoxy-D-glucarate
   enzyme: D-galactarolactone cycloisomerase (EC 5.5.1.27)
   note: natural substrates
   ids: MetaCyc RXN-15902,RXN-15907; BRENDA BR51429,BR51430
4. 5-Dehydro-4-deoxy-D-glucarate = 2,5-dioxopentanoate + H2O + CO2
   enzyme: 5-dehydro-4-deoxyglucarate dehydratase (EC 4.2.1.41) [Bacillus subtilis subsp. subtilis str. 168 ycbC]
   note: natural substrates
   ids: KEGG R02279; MetaCyc 4.2.1.41-RXN; SABIO-RK 2244; BRENDA BR420
5. 2,5-dioxopentanoate + NADP+ + H2O = 2-oxoglutarate + NADPH + H+
   enzyme: succinate-semialdehyde dehydrogenase [NAD(P)+] (EC 1.2.1.16) [Saccharomyces cerevisiae S288C UGA2; Escherichia coli K-12 sad]; succinate-semialdehyde dehydrogenase (NAD+) (EC 1.2.1.24) [Homo sapiens ALDH2, ALDH5A1; Mus musculus Aldh2, Aldh5a1; Escherichia coli K-12 puuC; Arabidopsis thaliana ALDH5F1]; 2,5-dioxovalerate dehydrogenase (EC 1.2.1.26) [Bacillus subtilis subsp. subtilis str. 168 gucD]; aldehyde dehydrogenase (NAD+) (EC 1.2.1.3) [Homo sapiens ALDH1A1, ALDH1B1, ALDH3A2, ALDH3B2, ALDH7A1, ALDH9A1, ALDH2; Mus musculus Aldh1a1, Aldh1a7, Aldh1b1, Aldh3a2, Aldh3b2, Aldh3b3, Aldh7a1, Aldh9a1, Aldh2; Saccharomyces cerevisiae S288C ALD2, ALD3, HFD1; Arabidopsis thaliana ALDH22A1, ALDH2B4, ALDH2B7, ALDH2C4, ALDH3F1, ALDH3H1, ALDH3I1, ALDH7B4; Bacillus subtilis subsp. subtilis str. 168 ywdH, aldX, dhaS, aldY]
   note: natural substrates
   ids: KEGG R00264; MetaCyc 25-DIOXOVALERATE-DEHYDROGENASE-RXN,RXN-8775; SABIO-RK 769; BRENDA BR29396
Gene names in square brackets are Swiss-Prot proteins with that EC number.